HSPA1A-NOS1-STUB1 complex
Homo sapiens, CORUM

Cells for analysis were treated with lactacystin, a selective inhibitor of the proteasome. The authors found that CHIP acts to ubiquitylate nNOS and that hsp70 and hsp40 can facilitate this conjugation reaction.

Synonyms: N-NOS-CHIP-HSP70-1 complex
Functions: cytoplasm; ubiquitin-dependent protein catabolic process; proteasome-mediated ubiquitin-dependent protein catabolic process
Cell line: HEK293T cells
Purification: coimmunoprecipitation
Reference: PMID 15466472

Subunits (3):
- HSPA1A (heat shock protein family A (Hsp70) member 1A): Heat shock 70 kDa protein 1A
- NOS1 (nitric oxide synthase 1): Nitric oxide synthase 1
- STUB1 (STIP1 homology and U-box containing protein 1): E3 ubiquitin-protein ligase CHIP
